Transport, Inner Membrane in Escherichia coli W (part 2 of 3)
Subsystem of iEC1364_W, a genome-scale metabolic model of Escherichia coli W. It holds 327 reactions and 248 genes.
The model file names no subsystems; reactions are grouped by the subsystem or pathway that their identifiers have in BiGG, VMH, KEGG or MetaCyc, so a group may be only a fragment of its pathway.

reaction | equation | compartment | EC | gene rule | PMID
G3PIabcpp: Sn-glycerol-3-phosphoethanolamine transport via ABC system (periplasm) | ATP [cytosol] + Sn-Glycero-3-phospho-1-inositol [periplasm] + H2O [cytosol] → ADP [cytosol] + Sn-Glycero-3-phospho-1-inositol [cytosol] + H+ [cytosol] + Phosphate [cytosol] | several | - | ugpA [ECW_m3711] and ugpB [ECW_m3712] and ugpC [ECW_m3709] and ugpE [ECW_m3710] | -
G3PSabcpp: Sn-glycerol-3-phosphoserine transport via ABC system (periplasm) | ATP [cytosol] + Glycerophosphoserine [periplasm] + H2O [cytosol] → ADP [cytosol] + Glycerophosphoserine [cytosol] + H+ [cytosol] + Phosphate [cytosol] | several | - | ugpA [ECW_m3711] and ugpB [ECW_m3712] and ugpC [ECW_m3709] and ugpE [ECW_m3710] | -
FRUptspp: D-fructose transport via PEP:Pyr PTS (periplasm) | D-Fructose [periplasm] + Phosphoenolpyruvate [cytosol] → D-Fructose 1-phosphate [cytosol] + Pyruvate [cytosol] | several | - | fruA [ECW_m2368] and fruB [ECW_m2370] and ptsH [ECW_m2644] and ptsI [ECW_m2645] | -
G6Pt6_2pp: Glucose-6-phosphate transport via phosphate antiport (periplasm) | D-Glucose 6-phosphate [periplasm] + 2 Phosphate [cytosol] → D-Glucose 6-phosphate [cytosol] + 2 Phosphate [periplasm] | several | - | uhpT [ECW_m3964] | -
GALURt2rpp: D-galacturonate transport via proton symport, reversible (periplasm) | D-Galacturonate [periplasm] + H+ [periplasm] ⇌ D-Galacturonate [cytosol] + H+ [cytosol] | several | - | exuT [ECW_m3360] | -
GALabcpp: D-galactose transport via ABC system (periplasm) | ATP [cytosol] + D-Galactose [periplasm] + H2O [cytosol] → ADP [cytosol] + D-Galactose [cytosol] + H+ [cytosol] + Phosphate [cytosol] | several | 3.6.3.17 | (mglA [ECW_m2350] and mglB [ECW_m2351] and mglC [ECW_m2349]) or (yjfF [ECW_m4592] and ytfQ [ECW_m4589] and ytfR [ECW_m4590] and ytfT [ECW_m4591]) | -
GALt2pp: D-galactose transport in via proton symport (periplasm) | D-Galactose [periplasm] + H+ [periplasm] → D-Galactose [cytosol] + H+ [cytosol] | several | - | galP [ECW_m3201] | -
GAM6Pt6_2pp: D-Glucosamine 6-phosphate transport via phosphate antiport (periplasm) | D-Glucosamine 6-phosphate [periplasm] + 2 Phosphate [cytosol] → D-Glucosamine 6-phosphate [cytosol] + 2 Phosphate [periplasm] | several | - | uhpT [ECW_m3964] | -
GAMptspp: D-glucosamine transport via PEP:Pyr PTS (periplasm) | D-Glucosamine [periplasm] + Phosphoenolpyruvate [cytosol] → D-Glucosamine 6-phosphate [cytosol] + Pyruvate [cytosol] | several | - | manX [ECW_m1987] and manY [ECW_m1988] and manZ [ECW_m1989] and ptsH [ECW_m2644] and ptsI [ECW_m2645] | -
GALCTNLt2pp: L-galactonate transport via proton symport (periplasm) | L-Galactonate [periplasm] + H+ [periplasm] → L-Galactonate [cytosol] + H+ [cytosol] | several | - | yjjL [ECW_m4716] | -
GALCTNt2pp: D-galactonate transport via proton symport (periplasm) | D-Galactonate [periplasm] + H+ [periplasm] → D-Galactonate [cytosol] + H+ [cytosol] | several | - | dgoT [ECW_m3990] | -
GALCTt2rpp: D-galactarte transport via proton symport, reversible (periplasm) | D-Galactarate [periplasm] + H+ [periplasm] ⇌ D-Galactarate [cytosol] + H+ [cytosol] | several | - | gudP [ECW_m2998] or garP [ECW_m3395] | -
GALTptspp: Galactitol transport via PEP:Pyr PTS (periplasm) | Galactitol [periplasm] + Phosphoenolpyruvate [cytosol] → Galactitol 1-phosphate [cytosol] + Pyruvate [cytosol] | several | - | gatA [ECW_m2295] and gatB [ECW_m2294] and gatC [ECW_m2293] and ptsH [ECW_m2644] and ptsI [ECW_m2645] | -
GSNt2pp: Guanosine transport in via proton symport (periplasm) | Guanosine [periplasm] + H+ [periplasm] → Guanosine [cytosol] + H+ [cytosol] | several | - | nupG [ECW_m3222] | -
GLCNt2rpp: D-gluconate transport via proton symport, reversible (periplasm) | D-Gluconate [periplasm] + H+ [periplasm] ⇌ D-Gluconate [cytosol] + H+ [cytosol] | several | - | gntP [ECW_m4678] or gntU [ECW_m3695] or gntT [ECW_m3673] or idnT [ECW_m4625] | -
GLCRt2rpp: D-glucarate transport via proton symport, reversible (periplasm) | D-Glucarate [periplasm] + H+ [periplasm] ⇌ D-Glucarate [cytosol] + H+ [cytosol] | several | - | garP [ECW_m3395] or gudP [ECW_m2998] | -
GLUabcpp: L-glutamate transport via ABC system (periplasm) | ATP [cytosol] + L-Glutamate [periplasm] + H2O [cytosol] → ADP [cytosol] + L-Glutamate [cytosol] + H+ [cytosol] + Phosphate [cytosol] | several | 3.6.3.21 | gltI [ECW_m0710] and gltJ [ECW_m0708] and gltK [ECW_m0707] and gltL [ECW_m0706] | -
GLUt2rpp: L-glutamate transport via proton symport, reversible (periplasm) | L-Glutamate [periplasm] + H+ [periplasm] ⇌ L-Glutamate [cytosol] + H+ [cytosol] | several | - | gltP [ECW_m4443] | -
GLUABUTt7pp: 4-aminobutyrate/glutamate antiport (periplasm) | 4-Aminobutanoate [cytosol] + L-Glutamate [periplasm] ⇌ 4-Aminobutanoate [periplasm] + L-Glutamate [cytosol] | several | - | gadC [ECW_m1620] | -
ABUTt2pp: 4-aminobutyrate transport in via proton symport (periplasm) | 4-Aminobutanoate [periplasm] + H+ [periplasm] → 4-Aminobutanoate [cytosol] + H+ [cytosol] | several | - | gabP [ECW_m2860] | -
GLCURt2rpp: D-glucuronate transport via proton symport, reversible (periplasm) | D-Glucuronate [periplasm] + H+ [periplasm] ⇌ D-Glucuronate [cytosol] + H+ [cytosol] | several | - | kdgT [ECW_m4218] or exuT [ECW_m3360] | -
GLCabcpp: D-glucose transport via ABC system (periplasm) | ATP [cytosol] + D-Glucose [periplasm] + H2O [cytosol] → ADP [cytosol] + D-Glucose [cytosol] + H+ [cytosol] + Phosphate [cytosol] | several | 3.6.3.17 | mglA [ECW_m2350] and mglB [ECW_m2351] and mglC [ECW_m2349] | -
GLCptspp: D-glucose transport via PEP:Pyr PTS (periplasm) | D-Glucose [periplasm] + Phosphoenolpyruvate [cytosol] → D-Glucose 6-phosphate [cytosol] + Pyruvate [cytosol] | several | - | (crr [ECW_m2646] and malX [ECW_m1787] and ptsH [ECW_m2644] and ptsI [ECW_m2645]) or (crr [ECW_m2646] and ptsG [ECW_m1209] and ptsH [ECW_m2644] and ptsI [ECW_m2645]) or (manX [ECW_m1987] and manY [ECW_m1988] and manZ [ECW_m1989] and ptsH [ECW_m2644] and ptsI [ECW_m2645]) | -
GLCt2pp: D-glucose transport in via proton symport (periplasm) | D-Glucose [periplasm] + H+ [periplasm] → D-Glucose [cytosol] + H+ [cytosol] | several | - | galP [ECW_m3201] | -
GLUt4pp: Na+/glutamate symport (periplasm) | L-Glutamate [periplasm] + Sodium [periplasm] → L-Glutamate [cytosol] + Sodium [cytosol] | several | - | gltS [ECW_m3930] | -
GUAt2pp: Guanine transport in via proton symport (periplasm) | Guanine [periplasm] + H+ [periplasm] → Guanine [cytosol] + H+ [cytosol] | several | - | xanP [ECW_m3931] | -
GUAtpp: Guanine transport via diffusion (periplasm) | Guanine [periplasm] ⇌ Guanine [cytosol] | several | - | - | -
GLNabcpp: L-glutamine transport via ABC system (periplasm) | ATP [cytosol] + L-Glutamine [periplasm] + H2O [cytosol] → ADP [cytosol] + L-Glutamine [cytosol] + H+ [cytosol] + Phosphate [cytosol] | several | 3.6.3.21 | glnH [ECW_m0867] and glnP [ECW_m0866] and glnQ [ECW_m0865] | -
H2Otpp: H2O transport via diffusion (periplasm) | H2O [periplasm] ⇌ H2O [cytosol] | several | - | aqpZ [ECW_m0984] (can also be spontaneous) | -
H2St1pp: H2s transport (periplasm) | Hydrogen sulfide [cytosol] → Hydrogen sulfide [periplasm] | several | - | none (spontaneous) | -
H2tpp: Hydrogen transport diffusion (periplasm) | Hydrogen [periplasm] ⇌ Hydrogen [cytosol] | several | - | none (spontaneous) | -
GLYALDtpp: Glyceraldehyde facilitated diffusion (periplasm) | D-Glyceraldehyde [periplasm] ⇌ D-Glyceraldehyde [cytosol] | several | - | glpF [ECW_m4279] | -
GLYBabcpp: Glycine betaine transport via ABC system (periplasm) | ATP [cytosol] + Glycine betaine [periplasm] + H2O [cytosol] → ADP [cytosol] + Glycine betaine [cytosol] + H+ [cytosol] + Phosphate [cytosol] | several | - | yehW [ECW_m2330] and yehX [ECW_m2331] and yehY [ECW_m2332] and osmF [ECW_m2333] | -
HISabcpp: L-histidine transport via ABC system (periplasm) | ATP [cytosol] + H2O [cytosol] + L-Histidine [periplasm] → ADP [cytosol] + H+ [cytosol] + L-Histidine [cytosol] + Phosphate [cytosol] | several | 3.6.3.21 | hisJ [ECW_m2498] and hisM [ECW_m2496] and hisP [ECW_m2495] and hisQ [ECW_m2497] | -
HISt2rpp: L-histidine reversible transport via proton symport (periplasm) | H+ [periplasm] + L-Histidine [periplasm] ⇌ H+ [cytosol] + L-Histidine [cytosol] | several | - | aroP [ECW_m0109] | -
HCINNMt2rpp: 3-hydroxycinnamic acid transport via proton symport, reversible (periplasm) | 3-hydroxycinnamic acid [periplasm] + H+ [periplasm] ⇌ 3-hydroxycinnamic acid [cytosol] + H+ [cytosol] | several | - | mhpT [ECW_m0431] | -
GLYBt2pp: Glycine betaine transport via proton symport (periplasm) | Glycine betaine [periplasm] + H+ [periplasm] → Glycine betaine [cytosol] + H+ [cytosol] | several | - | yeaV [ECW_m1970] or proP [ECW_m4471] | -
HOMt2pp: L-homoserineserine efflux via proton symport | H+ [periplasm] + L-Homoserine [cytosol] → H+ [cytosol] + L-Homoserine [periplasm] | several | - | rhtA [ECW_m0869] or rhtB [ECW_m4126] | -
GLYC2Pabcpp: Sn-Glycerol 2-phosphate transport via ABC system (periplasm) | ATP [cytosol] + Glycerol 2-phosphate [periplasm] + H2O [cytosol] → ADP [cytosol] + Glycerol 2-phosphate [cytosol] + H+ [cytosol] + Phosphate [cytosol] | several | - | ugpA [ECW_m3711] and ugpB [ECW_m3712] and ugpC [ECW_m3709] and ugpE [ECW_m3710] | -
HPPPNt2rpp: 3-(3-hydroxyphenyl)propionate transport via proton symport, reversible (periplasm) | 3-(3-hydroxy-phenyl)propionate [periplasm] + H+ [periplasm] ⇌ 3-(3-hydroxy-phenyl)propionate [cytosol] + H+ [cytosol] | several | - | mhpT [ECW_m0431] | -
GLYC3Pabcpp: Sn-Glycerol 3-phosphate transport via ABC system (periplasm) | ATP [cytosol] + Glycerol 3-phosphate [periplasm] + H2O [cytosol] → ADP [cytosol] + Glycerol 3-phosphate [cytosol] + H+ [cytosol] + Phosphate [cytosol] | several | 3.6.3.20 | ugpA [ECW_m3711] and ugpB [ECW_m3712] and ugpC [ECW_m3709] and ugpE [ECW_m3710] | -
GLYC3Pt6pp: Glycerol-3-phosphate : phosphate antiporter (periplasm) | Glycerol 3-phosphate [periplasm] + Phosphate [cytosol] → Glycerol 3-phosphate [cytosol] + Phosphate [periplasm] | several | - | glpT [ECW_m2434] | -
GLYCAt2rpp: D-glycerate transport via proton symport, reversible (periplasm) | (R)-Glycerate [periplasm] + H+ [periplasm] ⇌ (R)-Glycerate [cytosol] + H+ [cytosol] | several | - | gudP [ECW_m2998] or garP [ECW_m3395] | -
HYXNtpp: Hypoxanthine transport (periplasm) | Hypoxanthine [periplasm] ⇌ Hypoxanthine [cytosol] | several | - | - | -
INOSTt4pp: Na+/myo-inositol symporter (periplasm) | Myo-Inositol [periplasm] + Sodium [periplasm] → Myo-Inositol [cytosol] + Sodium [cytosol] | several | - | yidK [ECW_m3979] | -
INSt2pp: Inosine transport in via proton symport (periplasm) | H+ [periplasm] + Inosine [periplasm] → H+ [cytosol] + Inosine [cytosol] | several | - | nupG [ECW_m3222] | -
ISETACabcpp: Isethionate transport via ABC system (periplasm) | ATP [cytosol] + H2O [cytosol] + Isethionic acid [periplasm] → ADP [cytosol] + H+ [cytosol] + Isethionic acid [cytosol] + Phosphate [cytosol] | several | - | (tauA [ECW_m0439] and tauB [ECW_m0440] and tauC [ECW_m0441]) or (ssuA [ECW_m1046] and ssuB [ECW_m1043] and ssuC [ECW_m1044]) | -
IDONt2rpp: L-idonate transport via proton symport, reversible (periplasm) | H+ [periplasm] + L-Idonate [periplasm] ⇌ H+ [cytosol] + L-Idonate [cytosol] | several | 3.6.3 | idnT [ECW_m4625] | -
K2L4Aabcpp: KDO(2)-lipid IV A transport via ABC system (periplasm) | ATP [cytosol] + H2O [cytosol] + KDO(2)-lipid IV(A) [cytosol] → ADP [cytosol] + H+ [cytosol] + KDO(2)-lipid IV(A) [periplasm] + Phosphate [cytosol] | several | - | msbA [ECW_m1024] | -
ILEabcpp: L-isoleucine transport via ABC system (periplasm) | ATP [cytosol] + H2O [cytosol] + L-Isoleucine [periplasm] → ADP [cytosol] + H+ [cytosol] + L-Isoleucine [cytosol] + Phosphate [cytosol] | several | - | livF [ECW_m3713] and livG [ECW_m3714] and livH [ECW_m3716] and livJ [ECW_m3721] and livM [ECW_m3715] | -
ILEt2rpp: L-isoleucine reversible transport via proton symport (periplasm) | H+ [periplasm] + L-Isoleucine [periplasm] ⇌ H+ [cytosol] + L-Isoleucine [cytosol] | several | - | brnQ [ECW_m0470] | -
GLYCLTt2rpp: Glycolate transport via proton symport, reversible (periplasm) | Glycolate [periplasm] + H+ [periplasm] ⇌ Glycolate [cytosol] + H+ [cytosol] | several | - | lldP [ECW_m3882] or glcA [ECW_m3240] | -
L_LACt2rpp: L-lactate reversible transport via proton symport (periplasm) | H+ [periplasm] + L-Lactate [periplasm] ⇌ H+ [cytosol] + L-Lactate [cytosol] | several | - | lldP [ECW_m3882] or glcA [ECW_m3240] | -
GLYCLTt4pp: Glycolate transport via sodium symport (periplasm) | Glycolate [periplasm] + Sodium [periplasm] → Glycolate [cytosol] + Sodium [cytosol] | several | - | actP [ECW_m4433] | -
LIPOt2pp: Lipoate transport via proton symport (periplasm) | H+ [periplasm] + Lipoate [periplasm] → H+ [cytosol] + Lipoate [cytosol] | several | - | - | -
LALADGLUtpp: L-alanyl-D-glutamate transport in via proton symport (periplasm) | L-alanine-D-glutamate [periplasm] + H+ [periplasm] → L-alanine-D-glutamate [cytosol] + H+ [cytosol] | several | - | tppB [ECW_m1802] or dtpB [ECW_m3755] or yjdL [ECW_m4491] or ybgH [ECW_m0763] | -
LALALGLUtpp: L-alanyl-L-glutamate transport in via proton symport (periplasm) | L-alanine-L-glutamate [periplasm] + H+ [periplasm] → L-alanine-L-glutamate [cytosol] + H+ [cytosol] | several | - | tppB [ECW_m1802] or dtpB [ECW_m3755] or yjdL [ECW_m4491] or ybgH [ECW_m0763] | -
GLYCtpp: Glycerol transport via channel (periplasm) | Glycerol [cytosol] ⇌ Glycerol [periplasm] | several | - | glpF [ECW_m4279] (can also be spontaneous) | -
LEUabcpp: L-leucine transport via ABC system (periplasm) | ATP [cytosol] + H2O [cytosol] + L-Leucine [periplasm] → ADP [cytosol] + H+ [cytosol] + L-Leucine [cytosol] + Phosphate [cytosol] | several | - | (livF [ECW_m3713] and livG [ECW_m3714] and livH [ECW_m3716] and livJ [ECW_m3721] and livM [ECW_m3715]) or (livF [ECW_m3713] and livG [ECW_m3714] and livH [ECW_m3716] and livK [ECW_m3717] and livM [ECW_m3715]) | -
LEUt2rpp: L-leucine reversible transport via proton symport (periplasm) | H+ [periplasm] + L-Leucine [periplasm] ⇌ H+ [cytosol] + L-Leucine [cytosol] | several | - | brnQ [ECW_m0470] | -
LYXt2pp: L-Lyxose transport via proton symport (periplasm) | H+ [periplasm] + L-Lyxose [periplasm] → H+ [cytosol] + L-Lyxose [cytosol] | several | - | rhaT [ECW_m4216] | -
MALDt2_2pp: D-Malate transport via proton symport (2 H) (periplasm) | 2 H+ [periplasm] + D-Malate [periplasm] → 2 H+ [cytosol] + D-Malate [cytosol] | several | - | dctA [ECW_m3791] | -
MALTHXabcpp: Maltohexaose transport via ABC system (periplasm) | ATP [cytosol] + H2O [cytosol] + Maltohexaose [periplasm] → ADP [cytosol] + H+ [cytosol] + Maltohexaose [cytosol] + Phosphate [cytosol] | several | - | malE [ECW_m4397] and malF [ECW_m4396] and malG [ECW_m4395] and malK [ECW_m4399] | -
MALTPTabcpp: Maltopentaose transport via ABC system (periplasm) | ATP [cytosol] + H2O [cytosol] + Maltopentaose [periplasm] → ADP [cytosol] + H+ [cytosol] + Maltopentaose [cytosol] + Phosphate [cytosol] | several | - | malE [ECW_m4397] and malF [ECW_m4396] and malG [ECW_m4395] and malK [ECW_m4399] | -
GLYt2pp_copy1: Glycine transport in via proton symport (periplasm) | Glycine [periplasm] + H+ [periplasm] → Glycine [cytosol] + H+ [cytosol] | several | - | cycA [ECW_m4572] or yeaV [ECW_m1970] | -
GLYt2pp_copy2: Glycine transport in via proton symport (periplasm) | Glycine [periplasm] + H+ [periplasm] ⇌ Glycine [cytosol] + H+ [cytosol] | several | - | - | -
MALTTRabcpp: Maltotriose transport via ABC system (periplasm) | ATP [cytosol] + H2O [cytosol] + Maltotriose [periplasm] → ADP [cytosol] + H+ [cytosol] + Maltotriose [cytosol] + Phosphate [cytosol] | several | 3.6.3 | malE [ECW_m4397] and malF [ECW_m4396] and malG [ECW_m4395] and malK [ECW_m4399] | -
MALTTTRabcpp: Maltotetraose transport via ABC system (periplasm) | ATP [cytosol] + H2O [cytosol] + Maltotetraose [periplasm] → ADP [cytosol] + H+ [cytosol] + Maltotetraose [cytosol] + Phosphate [cytosol] | several | 3.6.3 | malE [ECW_m4397] and malF [ECW_m4396] and malG [ECW_m4395] and malK [ECW_m4399] | -
MALTabcpp: Maltose transport via ABC system (periplasm) | ATP [cytosol] + H2O [cytosol] + Maltose [periplasm] → ADP [cytosol] + H+ [cytosol] + Maltose [cytosol] + Phosphate [cytosol] | several | 3.6.3.19 | malE [ECW_m4397] and malF [ECW_m4396] and malG [ECW_m4395] and malK [ECW_m4399] | -
MALTptspp: Maltose transport via PEP:Pyr PTS (periplasm) | Maltose [periplasm] + Phosphoenolpyruvate [cytosol] → Maltose 6'-phosphate [cytosol] + Pyruvate [cytosol] | several | - | crr [ECW_m2646] and malX [ECW_m1787] and ptsH [ECW_m2644] and ptsI [ECW_m2645] | -
GLYt4pp: Glycine transport in via sodium symport (periplasm) | Glycine [periplasm] + Sodium [periplasm] → Glycine [cytosol] + Sodium [cytosol] | several | - | yaaJ [ECW_m0008] | -
MAN6Pt6_2pp: Mannose-6-phosphate transport via phosphate antiport (periplasm) | D-Mannose 6-phosphate [periplasm] + 2 Phosphate [cytosol] → D-Mannose 6-phosphate [cytosol] + 2 Phosphate [periplasm] | several | - | uhpT [ECW_m3964] | -
MANGLYCptspp: 2-O-alpha-mannosyl-D-glycerate transport via PEP:Pyr PTS (periplasm) | 2(alpha-D-Mannosyl)-D-glycerate [periplasm] + Phosphoenolpyruvate [cytosol] → 2(alpha-D-Mannosyl-6-phosphate)-D-glycerate [cytosol] + Pyruvate [cytosol] | several | - | mngA [ECW_m0785] and ptsH [ECW_m2644] and ptsI [ECW_m2645] | -
MANptspp: D-mannose transport via PEP:Pyr PTS (periplasm) | D-Mannose [periplasm] + Phosphoenolpyruvate [cytosol] → D-Mannose 6-phosphate [cytosol] + Pyruvate [cytosol] | several | - | manX [ECW_m1987] and manY [ECW_m1988] and manZ [ECW_m1989] and ptsH [ECW_m2644] and ptsI [ECW_m2645] | -
MEOHtrpp: Methanol reversible transport via diffusion (periplasm) | Methanol [periplasm] ⇌ Methanol [cytosol] | several | - | none (spontaneous) | -
METDabcpp: D-methionine transport via ABC system (periplasm) | ATP [cytosol] + H2O [cytosol] + D-Methionine [periplasm] → ADP [cytosol] + H+ [cytosol] + D-Methionine [cytosol] + Phosphate [cytosol] | several | - | metI [ECW_m0195] and metN [ECW_m0196] and metQ [ECW_m0194] | -
METSOX1abcpp: L-methionine S-oxide transport via ABC system (periplasm) | ATP [cytosol] + H2O [cytosol] + L-Methionine Sulfoxide [periplasm] → ADP [cytosol] + H+ [cytosol] + L-Methionine Sulfoxide [cytosol] + Phosphate [cytosol] | several | - | - | -
METSOX2abcpp: L-methionine R-oxide transport via ABC system (periplasm) | ATP [cytosol] + H2O [cytosol] + L-methionine-R-sulfoxide [periplasm] → ADP [cytosol] + H+ [cytosol] + L-methionine-R-sulfoxide [cytosol] + Phosphate [cytosol] | several | - | - | -
METabcpp: L-methionine transport via ABC system (periplasm) | ATP [cytosol] + H2O [cytosol] + L-Methionine [periplasm] → ADP [cytosol] + H+ [cytosol] + L-Methionine [cytosol] + Phosphate [cytosol] | several | - | metI [ECW_m0195] and metN [ECW_m0196] and metQ [ECW_m0194] | -
MSO3abcpp: Methanesulfonate transport via ABC system (periplasm) | ATP [cytosol] + H2O [cytosol] + Methanesulfonate [periplasm] → ADP [cytosol] + H+ [cytosol] + Methanesulfonate [cytosol] + Phosphate [cytosol] | several | - | ssuA [ECW_m1046] and ssuB [ECW_m1043] and ssuC [ECW_m1044] | -
NACtpp: Nicotinic acid uptake (periplasm) | Nicotinate [periplasm] → Nicotinate [cytosol] | several | - | - | -
MNLptspp: Mannitol transport via PEP:Pyr PTS (periplasm) | D-Mannitol [periplasm] + Phosphoenolpyruvate [cytosol] → D-Mannitol 1-phosphate [cytosol] + Pyruvate [cytosol] | several | - | mtlA [ECW_m3875] and ptsH [ECW_m2644] and ptsI [ECW_m2645] | -
MNt2pp: Manganese (Mn+2) transport in via proton symport (periplasm) | H+ [periplasm] + Manganese [periplasm] → H+ [cytosol] + Manganese [cytosol] | several | - | mntH [ECW_m2624] | -
NMNPtpp: NMN permease (periplasm) | NMN [periplasm] → NMN [cytosol] | several | - | pnuC [ECW_m0806] | -
NMNt7pp: NMN transport via NMN glycohydrolase (periplasm) | H2O [cytosol] + NMN [periplasm] → H+ [cytosol] + Nicotinamide [cytosol] + Alpha-D-Ribose 5-phosphate [cytosol] | several | 3.2.2.14 | - | -
PE120abcpp: Phosphatidylethanolamine transport via ABC system (n-C12:0, periplasm) | ATP [cytosol] + H2O [cytosol] + Phosphatidylethanolamine (didodecanoyl, n-C12:0) [cytosol] → ADP [cytosol] + H+ [cytosol] + Phosphatidylethanolamine (didodecanoyl, n-C12:0) [periplasm] + Phosphate [cytosol] | several | - | msbA [ECW_m1024] | -
PE140abcpp: Phosphatidylethanolamine transport via ABC system (n-C14:0, periplasm) | ATP [cytosol] + H2O [cytosol] + Phosphatidylethanolamine (ditetradecanoyl, n-C14:0) [cytosol] → ADP [cytosol] + H+ [cytosol] + Phosphatidylethanolamine (ditetradecanoyl, n-C14:0) [periplasm] + Phosphate [cytosol] | several | - | msbA [ECW_m1024] | -
PE141abcpp: Phosphatidylethanolamine transport via ABC system (n-C14:1, periplasm) | ATP [cytosol] + H2O [cytosol] + Phosphatidylethanolamine (ditetradec-7-enoyl, n-C14:1) [cytosol] → ADP [cytosol] + H+ [cytosol] + Phosphatidylethanolamine (ditetradec-7-enoyl, n-C14:1) [periplasm] + Phosphate [cytosol] | several | - | msbA [ECW_m1024] | -
PE160abcpp: Phosphatidylethanolamine transport via ABC system (n-C16:0, periplasm) | ATP [cytosol] + H2O [cytosol] + Phosphatidylethanolamine (dihexadecanoyl, n-C16:0) [cytosol] → ADP [cytosol] + H+ [cytosol] + Phosphatidylethanolamine (dihexadecanoyl, n-C16:0) [periplasm] + Phosphate [cytosol] | several | - | msbA [ECW_m1024] | -
PE161abcpp: Phosphatidylethanolamine transport via ABC system (n-C16:1, periplasm) | ATP [cytosol] + H2O [cytosol] + Phosphatidylethanolamine (dihexadec-9enoyl, n-C16:1) [cytosol] → ADP [cytosol] + H+ [cytosol] + Phosphatidylethanolamine (dihexadec-9enoyl, n-C16:1) [periplasm] + Phosphate [cytosol] | several | - | msbA [ECW_m1024] | -
PE180abcpp: Phosphatidylethanolamine transport via ABC system (n-C18:0, periplasm) | ATP [cytosol] + H2O [cytosol] + Phosphatidylethanolamine (dioctadecanoyl, n-C18:0) [cytosol] → ADP [cytosol] + H+ [cytosol] + Phosphatidylethanolamine (dioctadecanoyl, n-C18:0) [periplasm] + Phosphate [cytosol] | several | - | msbA [ECW_m1024] | -
PE181abcpp: Phosphatidylethanolamine transport via ABC system (n-C18:1, periplasm) | ATP [cytosol] + H2O [cytosol] + Phosphatidylethanolamine (dioctadec-11-enoyl, n-C18:1) [cytosol] → ADP [cytosol] + H+ [cytosol] + Phosphatidylethanolamine (dioctadec-11-enoyl, n-C18:1) [periplasm] + Phosphate [cytosol] | several | - | msbA [ECW_m1024] | -
PG120abcpp: Phosphatidylglycerol transport via ABC system (n-C12:0, periplasm) | ATP [cytosol] + H2O [cytosol] + Phosphatidylglycerol (didodecanoyl, n-C12:0) [cytosol] → ADP [cytosol] + H+ [cytosol] + Phosphatidylglycerol (didodecanoyl, n-C12:0) [periplasm] + Phosphate [cytosol] | several | - | msbA [ECW_m1024] | -
OROTt2_2pp: Orotate transport via proton symport (2 H) (periplasm) | 2 H+ [periplasm] + Orotate [periplasm] → 2 H+ [cytosol] + Orotate [cytosol] | several | - | dctA [ECW_m3791] | -
PG140abcpp: Phosphatidylglycerol transport via ABC system (n-C14:0, periplasm) | ATP [cytosol] + H2O [cytosol] + Phosphatidylglycerol (ditetradecanoyl, n-C14:0) [cytosol] → ADP [cytosol] + H+ [cytosol] + Phosphatidylglycerol (ditetradecanoyl, n-C14:0) [periplasm] + Phosphate [cytosol] | several | - | msbA [ECW_m1024] | -
PG141abcpp: Phosphatidylglycerol transport via ABC system (n-C14:1, periplasm) | ATP [cytosol] + H2O [cytosol] + Phosphatidylglycerol (ditetradec-7-enoyl, n-C14:1) [cytosol] → ADP [cytosol] + H+ [cytosol] + Phosphatidylglycerol (ditetradec-7-enoyl, n-C14:1) [periplasm] + Phosphate [cytosol] | several | - | msbA [ECW_m1024] | -
PG160abcpp: Phosphatidylglycerol transport via ABC system (n-C16:0, periplasm) | ATP [cytosol] + H2O [cytosol] + Phosphatidylglycerol (dihexadecanoyl, n-C16:0) [cytosol] → ADP [cytosol] + H+ [cytosol] + Phosphatidylglycerol (dihexadecanoyl, n-C16:0) [periplasm] + Phosphate [cytosol] | several | - | msbA [ECW_m1024] | -
PG161abcpp: Phosphatidylglycerol transport via ABC system (n-C16:1, periplasm) | ATP [cytosol] + H2O [cytosol] + Phosphatidylglycerol (dihexadec-9-enoyl, n-C16:1) [cytosol] → ADP [cytosol] + H+ [cytosol] + Phosphatidylglycerol (dihexadec-9-enoyl, n-C16:1) [periplasm] + Phosphate [cytosol] | several | - | msbA [ECW_m1024] | -
PG180abcpp: Phosphatidylglycerol transport via ABC system (n-C18:0, periplasm) | ATP [cytosol] + H2O [cytosol] + Phosphatidylglycerol (dioctadecanoyl, n-C18:0) [cytosol] → ADP [cytosol] + H+ [cytosol] + Phosphatidylglycerol (dioctadecanoyl, n-C18:0) [periplasm] + Phosphate [cytosol] | several | - | msbA [ECW_m1024] | -
PG181abcpp: Phosphatidylglycerol transport via ABC system (n-C18:1, periplasm) | ATP [cytosol] + H2O [cytosol] + Phosphatidylglycerol (dioctadec-11-enoyl, n-C18:1) [cytosol] → ADP [cytosol] + H+ [cytosol] + Phosphatidylglycerol (dioctadec-11-enoyl, n-C18:1) [periplasm] + Phosphate [cytosol] | several | - | msbA [ECW_m1024] | -
PA120abcpp: Phosphatidate transport via ABC system (n-C12:0, periplasm) | ATP [cytosol] + H2O [cytosol] + 1,2-didodecanoyl-sn-glycerol 3-phosphate [cytosol] → ADP [cytosol] + H+ [cytosol] + 1,2-didodecanoyl-sn-glycerol 3-phosphate [periplasm] + Phosphate [cytosol] | several | - | msbA [ECW_m1024] | -
PA140abcpp: Phosphatidate transport via ABC system (n-C14:0, periplasm) | ATP [cytosol] + H2O [cytosol] + 1,2-ditetradecanoyl-sn-glycerol 3-phosphate [cytosol] → ADP [cytosol] + H+ [cytosol] + 1,2-ditetradecanoyl-sn-glycerol 3-phosphate [periplasm] + Phosphate [cytosol] | several | - | msbA [ECW_m1024] | -
PA141abcpp: Phosphatidate transport via ABC system (n-C14:1, periplasm) | ATP [cytosol] + H2O [cytosol] + 1,2-ditetradec-7-enoyl-sn-glycerol 3-phosphate [cytosol] → ADP [cytosol] + H+ [cytosol] + 1,2-ditetradec-7-enoyl-sn-glycerol 3-phosphate [periplasm] + Phosphate [cytosol] | several | - | msbA [ECW_m1024] | -
PA160abcpp: Phosphatidate transport via ABC system (n-C16:0, periplasm) | ATP [cytosol] + H2O [cytosol] + 1,2-dihexadecanoyl-sn-glycerol 3-phosphate [cytosol] → ADP [cytosol] + H+ [cytosol] + 1,2-dihexadecanoyl-sn-glycerol 3-phosphate [periplasm] + Phosphate [cytosol] | several | - | msbA [ECW_m1024] | -
PA161abcpp: Phosphatidate transport via ABC system (n-C16:1, periplasm) | ATP [cytosol] + H2O [cytosol] + 1,2-dihexadec-9-enoyl-sn-glycerol 3-phosphate [cytosol] → ADP [cytosol] + H+ [cytosol] + 1,2-dihexadec-9-enoyl-sn-glycerol 3-phosphate [periplasm] + Phosphate [cytosol] | several | - | msbA [ECW_m1024] | -